Organism: Homo sapiens

Complexes listed under this subunit:
[this subunit] x4 [PDB; PDB:9b93, PDB:6bqv, PDB:8rcu, PDB:9b8y, PDB:6bqr, PDB:8rcr, PDB:9b8w, PDB:8rd9]

Subunit: TRPM4